Organism: Bos taurus
Source: miRTarBase
Content: experimentally tested microRNA to target interactions; genes are those of the organism named

Repressed targets with strong evidence (1):
- INCENP (inner centromere protein): Luciferase reporter assay; PMID 27669152

microRNA: bta-miR-378
